Curated chemical-gene interactions, Comparative Toxicogenomics Database
Organism: organism not stated

The compound results in decreased activity of protein:
- ABCB1 (PMID 17015054)

Interactions in context:
- ABCB1 protein binds to and affects the uptake of and affects the secretion of the compound (PMID 17015054)

Compound: Mefloquine (MeSH D015767)
